LIFR-AS1 (Homo sapiens): relations recorded in Comparative Toxicogenomics Database

LIFR-AS1 is affected by benzo[e]pyrene [PMID 30157460]; bisphenol A [PMID 27685785]; methapyrilene [PMID 30157460]; propofol [PMID 35238236].